MNXR199925: reaction in the MetaNetX namespace

Reaction: a soluble holo-[acyl-carrier protein] (MNXM1089870) + a [protein]-N6-acyl-L-lysine (MNXM1563074) = an acyl-[acyl-carrier protein] (MNXM729093) + a [protein]-L-lysine (MNXM729235)
Mass and charge balanced.
Compounds:
- a soluble holo-[acyl-carrier protein] (MNXM1089870; metacycM:holo-ACP), C14H25N3O8PS*2, charge -1, SMILES [*]N[C@@H](COP(=O)([O-])OCC(C)(C)[C@@H](O)C(=O)NCCC(=O)NCCS)C([*])=O
- a [protein]-N6-acyl-L-lysine (MNXM1563074; metacycM:Protein-N6-acy-L-lysine), C7H12N2O2*3, charge 1, SMILES [*]N[C@@H](CCCC[NH2+]C([*])=O)C([*])=O
- an acyl-[acyl-carrier protein] (MNXM729093; metacycM:ACYL-ACP), C15H24N3O9PS*3, charge -1, SMILES [*]N[C@@H](COP(=O)([O-])OCC(C)(C)[C@@H](O)C(=O)NCCC(=O)NCCSC([*])=O)C([*])=O
- a [protein]-L-lysine (MNXM729235; metacycM:Protein-L-lysine), C6H13N2O*2, charge 1, SMILES [*]N[C@@H](CCCC[NH3+])C([*])=O

The same reaction in each source database:
- MetaCyc RXN-23261: an acyl-[acyl-carrier protein] + a [protein]-L-lysine => a [protein]-N6-acyl-L-lysine + a soluble holo-[acyl-carrier protein]
